Organism: Homo sapiens
Source: CORUM
Cell line: HEK293 cells, human fetal brain tissue
Purification: two hybrid; coimmunoprecipitation
Reference: PMID 10022914

Subunits (2):
- PITPNM1 (phosphatidylinositol transfer protein membrane associated 1): Membrane-associated phosphatidylinositol transfer protein 1
- PTK2B (protein tyrosine kinase 2 beta): Protein-tyrosine kinase 2-beta

Complex: PITPNM1-PTK2B complex
The protein tyrosine kinase PYK2 has been implicated in signaling pathways activated by G-protein-coupled receptors, intracellular calcium, and stress signals. The three Nir proteins (NIR1, NIR2, and NIR3) bind to the amino-terminal domain of PYK2. Nirs are calcium-binding proteins that exhibit phosphatidylinositol (PI) transfer activity in vivo. Activation of PYK2 by agents that elevate intracellular calcium or by phorbol ester induce tyrosine phosphorylation of Nirs. The Nir and rdgB proteins seem to represent a new family of evolutionarily conserved PYK2-binding proteins that play a role in the control of calcium and phosphoinositide metabolism downstream of G-protein-coupled receptors (PMID: 10022914).
Synonyms: NIR2-PYK2 complex
Functions: protein tyrosine kinase activity; calcium ion binding; phosphatidylinositol transfer activity; protein tyrosine kinase binding
Drugs: Lorlatinib impacts focal adhesion signaling and shows polypharmacology in ROS1+ lung cancer by targeting ROS1 and PYK2 (PMID: 37848034).
